Organism: Escherichia coli O157:H7 (strain EC4115 / EHEC)

Sub-pathway: CO(2) and formate from oxalate
Step 1 of 2: Formyl-CoA:oxalate CoA-transferase, gene frc (ECH74115_3606), UniProt B5YYX4, EC 2.8.3.16
  formyl-CoA + oxalate = oxalyl-CoA + formate [RHEA:16545]
  Evidence for the pathway: by sequence model

Pathway: oxalate degradation (metabolic intermediate degradation) in Escherichia coli O157:H7 (strain EC4115 / EHEC).
